Pathway: CDP-diacylglycerol biosynthesis
Organism: Xanthomonas citri pv. citri (strain 306)

Class: Phospholipid metabolism

Sub-pathway: CDP-diacylglycerol from sn-glycerol 3-phosphate
Step 1 of 3: Glycerol-3-phosphate acyltransferase, gene plsB (XAC4270), UniProt Q8PES0, EC 2.3.1.15
  sn-glycerol 3-phosphate + an acyl-CoA = a 1-acyl-sn-glycero-3-phosphate + CoA [RHEA:15325]
  Location: Cell inner membrane; Peripheral membrane protein; Cytoplasmic side
  Evidence for the pathway: by sequence model
